Organism: Bartonella quintana (strain Toulouse) (Rochalimaea quintana)

Sub-pathway: CMP-3-deoxy-D-manno-octulosonate from 3-deoxy-D-manno-octulosonate and CTP
Step 1 of 1: 3-deoxy-manno-octulosonate cytidylyltransferase, gene kdsB (BQ02230), UniProt Q6G0M4, EC 2.7.7.38
  3-deoxy-alpha-D-manno-oct-2-ulosonate + CTP = CMP-3-deoxy-beta-D-manno-octulosonate + diphosphate [RHEA:23448]
  Location: Cytoplasm
  Evidence for the pathway: by sequence model

Pathway: CMP-3-deoxy-D-manno-octulosonate biosynthesis (nucleotide-sugar biosynthesis) in Bartonella quintana (strain Toulouse) (Rochalimaea quintana).
